Organism: Homo sapiens

Ligands in cell-cell communication lists:
1. CDH1 (Cadherin-1): listed by Baccin 2019 (via LIANA), CellChatDB (via LIANA), CellChatDB v2, CellPhoneDB (via LIANA), Cellinker (via LIANA), LIANA consensus; CDH1 signalling; cell-cell contact; PMID 9425167

Receptor: ITGAE+ITGB7